iECSE_1348: Anaplerotic Reactions
Organism: Escherichia coli SE11
8 reactions and 10 genes.

1. Isocitrate lyase (ICL), EC 4.1.3.1
   Isocitrate -> Glyoxylate + Succinate  (cytosol)
   Genes: ECSE_4300

2. Malate synthase (MALS), EC 2.3.3.9
   Acetyl-CoA + Glyoxylate + H2O -> Coenzyme A + H+ + L-Malate  (cytosol)
   Genes: ECSE_4299 or ECSE_3253

3. Malic enzyme (NAD) (ME1), EC 1.1.1.38, 1.1.1.39
   L-Malate + Nicotinamide adenine dinucleotide -> CO2 + Nicotinamide adenine dinucleotide - reduced + Pyruvate  (cytosol)
   Genes: ECSE_1568

4. Malic enzyme (NADP) (ME2), EC 1.1.1.40
   L-Malate + Nicotinamide adenine dinucleotide phosphate -> CO2 + Nicotinamide adenine dinucleotide phosphate - reduced + Pyruvate  (cytosol)
   Genes: ECSE_2744

5. Inorganic diphosphatase (PPA), EC 3.6.1.1
   H2O + Diphosphate -> H+ + 2 Phosphate  (cytosol)
   Genes: ECSE_2996 or ECSE_4531 or ECSE_2788

6. Inorganic triphosphatase (PPA2), EC 3.6.1.25
   H2O + Inorganic triphosphate -> H+ + Phosphate + Diphosphate  (cytosol)
   Genes: ECSE_2788 or ECSE_2996

7. Phosphoenolpyruvate carboxylase (PPC), EC 4.1.1.31
   CO2 + H2O + Phosphoenolpyruvate -> H+ + Oxaloacetate + Phosphate  (cytosol)
   Genes: ECSE_4249

8. Phosphoenolpyruvate carboxykinase (PPCK), EC 4.1.1.49
   ATP + Oxaloacetate -> ADP + CO2 + Phosphoenolpyruvate  (cytosol)
   Genes: ECSE_3666

Genes: ECSE_4300, ECSE_4299, ECSE_3253, ECSE_1568, ECSE_2744, ECSE_4249, ECSE_3666, ECSE_2996, ECSE_4531, ECSE_2788